AR (androgen receptor) (part 1 of 2)
Homo sapiens, CollecTRI

Content: signed transcription factor to target gene interactions collected from curated and text-mined resources

Activated targets (117):
- ABCA1 (ATP binding cassette subfamily A member 1): ExTRI, NTNU curated; PMID 15520169
- ACTA1 (actin alpha 1, skeletal muscle): TRRUST; PMID 15623502
- AREG (amphiregulin): ExTRI, NTNU curated; PMID 23415714
- ARG1 (arginase 1): SIGNOR, TRRUST; PMID 20711410
- ARG2 (arginase 2): SIGNOR, TRRUST; PMID 20711410
- ATAD2 (ATPase family AAA domain containing 2): ExTRI, NTNU curated, TRRUST; PMID 22771493
- BGLAP (bone gamma-carboxyglutamate protein): GEREDB; PMID 19389811
- CA3 (carbonic anhydrase 3): TFactS; PMID 11817565, 6411140
- CALR (calreticulin): TFactS; PMID 11817565
- CCN2 (cellular communication network factor 2): GEREDB; PMID 20337887
- CCND1 (cyclin D1): ExTRI, NTNU curated; PMID 18692155, 20421209, 22654108
- CCR2 (C-C motif chemokine receptor 2): GEREDB; PMID 19907077
- CDC6 (cell division cycle 6): DoRothEA-A, ExTRI, TFactS, TRRUST; PMID 18541154, 19520769, 20610535, 24583551
- CDH11 (cadherin 11): ExTRI, GEREDB, NTNU curated, TRRUST; PMID 20191612
- CDH2 (cadherin 2): DoRothEA-A, GEREDB, TFactS, TRRUST; PMID 17297473, 18535113, 20610535
- CDK20 (cyclin dependent kinase 20): ExTRI, TRRUST; PMID 21747169
- CDKN1A (cyclin dependent kinase inhibitor 1A): DoRothEA-A, ExTRI, GEREDB, HTRI, NTNU curated, SIGNOR, TRRUST; PMID 10076995, 10606230, 10809237, 11606392, 16281084, 20610535
- CEACAM1 (CEA cell adhesion molecule 1): ExTRI, GEREDB; PMID 11694347
- CFLAR (CASP8 and FADD like apoptosis regulator): ExTRI, TFactS; PMID 15731171, 16720717
- CLU (clusterin): GEREDB; PMID 17148459
- DBI (diazepam binding inhibitor, acyl-CoA binding protein): DoRothEA-A, TFactS; PMID 20610535, 8634149
- DCAF6 (DDB1 and CUL4 associated factor 6): ExTRI, TFactS; PMID 17984071
- DDT (D-dopachrome tautomerase): TFactS; PMID 17553165
- DHX15 (DEAH-box helicase 15): DoRothEA-A, TFactS; PMID 11867260, 20610535
- ELK4 (ETS transcription factor ELK4): ExTRI, GEREDB, NTNU curated, TRRUST; PMID 18469865
- EP300 (EP300 lysine acetyltransferase): TRRUST; PMID 22334658
- EPB41L4B (erythrocyte membrane protein band 4.1 like 4B): GOA; PMID 14521927
- ERBB2 (erb-b2 receptor tyrosine kinase 2): ExTRI, TRRUST; PMID 15833875, 19318561, 21613411, 21741601
- ERBB3 (erb-b2 receptor tyrosine kinase 3): ExTRI, TRRUST; PMID 20587519, 21741601
- ESR2 (estrogen receptor 2): GEREDB; PMID 11371645
- ETV1 (ETS variant transcription factor 1): ExTRI, NTNU curated, TRRUST; PMID 17505060, 17634427, 19789348
- EZR (ezrin): GEREDB; PMID 16873375
- FASN (fatty acid synthase): TFactS; PMID 15048993
- FKBP5 (FKBP prolyl isomerase 5): DoRothEA-A, ExTRI, NTNU curated, TFactS; PMID 11867260, 15821585, 16210365, 17142810, 19433513, 20048054, 20610535, 21809344
- FN1 (fibronectin 1): GOA, TRRUST; PMID 14521927, 21055159
- FOLH1 (folate hydrolase 1): ExTRI, GEREDB, TRRUST; PMID 12539223, 18247401
- FOLR1 (folate receptor alpha): ExTRI, NTNU curated; PMID 20817090
- FOS (Fos proto-oncogene, AP-1 transcription factor subunit): ExTRI, GEREDB, TFactS; PMID 14614224, 8798722, 9357832
- GAS6 (growth arrest specific 6): ExTRI, GEREDB, GOA; PMID 20048160
- GLCCI1 (glucocorticoid induced 1): NTNU curated; PMID 8843413
- GSN (gelsolin): GEREDB; PMID 18673534
- GSTP1 (glutathione S-transferase pi 1): ExTRI, GEREDB; PMID 12023900
- GSTT2 (glutathione S-transferase theta 2 (gene/pseudogene)): TFactS; PMID 17553165
- GUCY1A1 (guanylate cyclase 1 soluble subunit alpha 1): ExTRI, NTNU curated; PMID 16020662
- HIGD1A (HIG1 hypoxia inducible domain family member 1A): TFactS; PMID 11867260
- HMOX1 (heme oxygenase 1): TRRUST; PMID 11965035
- HSP90AA1 (heat shock protein 90 alpha family class A member 1): TFactS; PMID 11867260
- HSPA5 (heat shock protein family A (Hsp70) member 5): GEREDB; PMID 21125667
- IBSP (integrin binding sialoprotein): GEREDB; PMID 17372929
- IGF1R (insulin like growth factor 1 receptor): DoRothEA-A, ExTRI, TRRUST; PMID 15033751, 17202144, 19250214, 19318566, 20610535
- IL12A (interleukin 12A): CytReg, ExTRI; PMID 23941877, 26939703
- INPP4B (inositol polyphosphate-4-phosphatase type II B): ExTRI, NTNU curated; PMID 21224358
- JUN (Jun proto-oncogene, AP-1 transcription factor subunit): DoRothEA-A, ExTRI, GEREDB, TFactS, TRRUST; PMID 14614224, 16732317, 20148354, 20610535
- KISS1 (KiSS-1 metastasis suppressor): ExTRI, TRRUST; PMID 18331266, 24914937
- KISS1R (KISS1 receptor): TRRUST; PMID 18331266
- KLK2 (kallikrein related peptidase 2): ExTRI, GEREDB, TFactS, TRRUST; PMID 11532861, 1370633, 16020662, 16751804, 20103546, 20688158, 23884959, 7686046, 9241247
- KLK3 (kallikrein related peptidase 3): DoRothEA-A, ExTRI, GOA, HTRI, NTNU curated, SIGNOR, TFactS, TRRUST; PMID 10075669, 10547578, 10625666, 10898343, 11006269, 11034093, 11059779, 11238180, 11299734, 11377978, 11504717, 11532861 and 86 more
- KLK4 (kallikrein related peptidase 4): ExTRI, TFactS, TRRUST; PMID 10077646, 12539223, 19147544, 22155408
- KLKB1 (kallikrein B1): GEREDB; PMID 19597533
- KLKP1 (kallikrein pseudogene 1): ExTRI, GEREDB; PMID 18196551, 22597536
- KRAS (KRas proto-oncogene, GTPase): ExTRI, GEREDB; PMID 24172884, 8423674
- KRT18 (keratin 18): TFactS; PMID 11867260
- MAPT (microtubule associated protein tau): NTNU curated; PMID 17698582
- MME (membrane metalloendopeptidase): ExTRI, NTNU curated; PMID 11162897, 16949732
- MMP7 (matrix metallopeptidase 7): ExTRI, NTNU curated; PMID 20939893
- MMP9 (matrix metallopeptidase 9): ExTRI, GEREDB; PMID 18281488, 20083299, 8570199
- MT2A (metallothionein 2A): DoRothEA-A, TFactS; PMID 11191077, 17721441, 20610535
- NAT1 (N-acetyltransferase 1): SIGNOR, TRRUST; PMID 17210686
- NKX3-1 (NK3 homeobox 1): DoRothEA-A, ExTRI, SIGNOR, TRRUST; PMID 11238180, 16697957, 17202838, 17303007, 21730289
- OAT (ornithine aminotransferase): TFactS; PMID 17553165
- PC (pyruvate carboxylase): ExTRI, TRRUST; PMID 18451096, 18497079, 24564736
- PFKFB1 (6-phosphofructo-2-kinase/fructose-2,6-biphosphatase 1): TFactS; PMID 168
- PGC (progastricsin): TFactS; PMID 8663058
- PMAIP1 (phorbol-12-myristate-13-acetate-induced protein 1): DoRothEA-A, ExTRI, NTNU curated; PMID 16479009, 17721441, 20610535
- PMEPA1 (prostate transmembrane protein, androgen induced 1): DoRothEA-A, ExTRI, HTRI, TFactS, TRRUST; PMID 10873380, 16213525, 17075604, 17553164, 18703514, 18787043, 20610535
- POMC (proopiomelanocortin): ExTRI, GEREDB; PMID 15375188, 18703637
- PRKCD (protein kinase C delta): DoRothEA-A, HTRI, TFactS; PMID 17178875, 17553165
- PSAP (prosaposin): ExTRI, TFactS; PMID 17171640
- PSCA (prostate stem cell antigen): ExTRI, NTNU curated; PMID 23330817, 23397433
- PSMC3IP (PSMC3 interacting protein): GEREDB; PMID 19325002
- PTEN (phosphatase and tensin homolog): ExTRI, TRRUST; PMID 12063252, 12914534, 16637073, 19074551, 20729295, 21532617, 22021428, 23418309
- PTHLH (parathyroid hormone like hormone): ExTRI, GEREDB; PMID 8462465
- PYCR1 (pyrroline-5-carboxylate reductase 1): TFactS; PMID 17553165
- RXFP2 (relaxin family peptide receptor 2): GEREDB; PMID 20154177
- SAT1 (spermidine/spermine N1-acetyltransferase 1): ExTRI, GEREDB; PMID 20460526
- SCAP (SREBF chaperone): ExTRI, TFactS; PMID 15133039
- SCN9A (sodium voltage-gated channel alpha subunit 9): SIGNOR; PMID 24493753
- SCNN1A (sodium channel epithelial 1 subunit alpha): DoRothEA-A, TFactS; PMID 16172422, 17721441, 20610535
- SELE (selectin E): GEREDB; PMID 12020745
- SLC22A2 (solute carrier family 22 member 2): TFactS; PMID 16550473
- SLC2A1 (solute carrier family 2 member 1): ExTRI, NTNU curated; PMID 17426252
- SMS (spermine synthase): DoRothEA-A, TFactS; PMID 15048993, 20610535
- SNAI1 (snail family transcriptional repressor 1): TFactS; PMID 16541421
- SNAI2 (snail family transcriptional repressor 2): DoRothEA-A, TFactS; PMID 16541421, 20610535
- SOCS3 (suppressor of cytokine signaling 3): GEREDB; PMID 18703637
- SREBF1 (sterol regulatory element binding transcription factor 1): TFactS; PMID 16541421
- SREBF2 (sterol regulatory element binding transcription factor 2): TFactS; PMID 16541421
- SULT1A1 (sulfotransferase family 1A member 1): ExTRI, NTNU curated; PMID 14570770
- SULT1E1 (sulfotransferase family 1E member 1): GEREDB; PMID 10067824
- TBXA2R (thromboxane A2 receptor): GEREDB; PMID 15769993, 15820970
- TGFA (transforming growth factor alpha): TRRUST; PMID 11556855
- TGFB1 (transforming growth factor beta 1): CytReg, ExTRI, NTNU curated; PMID 16187311, 18651839, 21350238
- TH (tyrosine hydroxylase): ExTRI, GEREDB, TRRUST; PMID 16356647
- TJP1 (tight junction protein 1): GEREDB, TRRUST; PMID 18535113
- TMPRSS2 (transmembrane serine protease 2): DoRothEA-A, ExTRI, SIGNOR, TRRUST; PMID 19176386, 20308527, 20610535, 20623637, 21761340, 23192983, 24505269
- TMSB4X (thymosin beta 4 X-linked): GEREDB; PMID 17916567
- TNF (tumor necrosis factor): CytReg, GEREDB; PMID 19907077
- TRPM8 (transient receptor potential cation channel subfamily M member 8): GEREDB; PMID 15947109
- TRPV3 (transient receptor potential cation channel subfamily V member 3): TFactS; PMID 17553165
- TUBB3 (tubulin beta 3 class III): ExTRI, GEREDB; PMID 12775765, 21734264
- UBE2C (ubiquitin conjugating enzyme E2 C): ExTRI, SIGNOR; PMID 19632176, 21593191
- UGT1A1 (UDP glucuronosyltransferase family 1 member A1): TFactS; PMID 17297473
- UGT1A3 (UDP glucuronosyltransferase family 1 member A3): TFactS; PMID 18677463
- UGT2B15 (UDP glucuronosyltransferase family 2 member B15): ExTRI, NTNU curated, TRRUST; PMID 18302198
- VCAM1 (vascular cell adhesion molecule 1): ExTRI, GEREDB; PMID 12020745, 14684616, 18451309
- VEGFA (vascular endothelial growth factor A): ExTRI, GEREDB, NTNU curated, TRRUST; PMID 15003169, 16007189, 18612129, 18768969, 23369005
- WNT7B (Wnt family member 7B): TRRUST; PMID 21741601

Repressed targets (44):
- CRH (corticotropin releasing hormone): ExTRI, GEREDB, SIGNOR, TRRUST; PMID 16446741
- SOX2 (SRY-box transcription factor 2): ExTRI, NTNU curated; PMID 23326489
- VDR (vitamin D receptor): GEREDB; PMID 15805579, 16425262
- UCN (urocortin): SIGNOR, TRRUST; PMID 23801677
- UGT2B17 (UDP glucuronosyltransferase family 2 member B17): ExTRI, IntAct, NTNU curated; PMID 18281521, 26175416
- NRAS (NRAS proto-oncogene, GTPase): SIGNOR, TRRUST; PMID 16281084
- CYP19A1 (cytochrome P450 family 19 subfamily A member 1): ExTRI, GEREDB; PMID 10940736, 11427738, 12600681, 17520059, 2289019
- AKR1C3 (aldo-keto reductase family 1 member C3): ExTRI, SIGNOR, TRRUST; PMID 22971343, 23579488, 23995860
- MET (MET proto-oncogene, receptor tyrosine kinase): ExTRI, GEREDB; PMID 17283128, 20946682
- VIM (vimentin): GEREDB, TRRUST; PMID 18535113
- HSPA1A (heat shock protein family A (Hsp70) member 1A): ExTRI, GEREDB; PMID 20043082
- RELA (RELA proto-oncogene, NF-kB subunit): TRRUST; PMID 18386814
- RUNX2 (RUNX family transcription factor 2): TFactS; PMID 19389811
- TMEM270 (transmembrane protein 270): ExTRI, TFactS; PMID 17624924
- NCOA2 (nuclear receptor coactivator 2): DoRothEA-A, TFactS; PMID 17079484, 20610535
- BTG2 (BTG anti-proliferation factor 2): ExTRI, SIGNOR, TRRUST; PMID 16281084, 21172304
- NFKB1 (nuclear factor kappa B subunit 1): ExTRI, TRRUST; PMID 15994225, 18386814
- TSC2 (TSC complex subunit 2): TRRUST; PMID 21036700
- MMP1 (matrix metallopeptidase 1): ExTRI, GEREDB; PMID 17636177, 8798622
- BTG1 (BTG anti-proliferation factor 1): SIGNOR, TRRUST; PMID 16281084
- PLAU (plasminogen activator, urokinase): ExTRI, NTNU curated; PMID 11676474, 11745419
- KIAA1217 (KIAA1217): DoRothEA-A, TFactS; PMID 17624924, 20610535
- CYP7B1 (cytochrome P450 family 7 subfamily B member 1): ExTRI, SIGNOR, TRRUST; PMID 16630558
- SERPINB5 (serpin family B member 5): DoRothEA-A, ExTRI, GEREDB, HTRI, SIGNOR, TRRUST; PMID 16304843
- MUC1 (mucin 1, cell surface associated): ExTRI, TRRUST; PMID 21308711
- CALCA (calcitonin related polypeptide alpha): GEREDB; PMID 19692580
- CCNB1 (cyclin B1): ExTRI, NTNU curated; PMID 22508987
- EGFR (epidermal growth factor receptor): DoRothEA-A, ExTRI, GEREDB, NTNU curated, TRRUST; PMID 11556855, 15288768, 15305378, 15650253, 17242169, 18692155, 19258514, 19318561, 20610535, 21613411
- TSC1 (TSC complex subunit 1): TRRUST; PMID 21036700
- REST (RE1 silencing transcription factor): TRRUST; PMID 24163104
- LHB (luteinizing hormone subunit beta): ExTRI, TFactS; PMID 11518799, 16077169
- WEE1 (WEE1 G2 checkpoint kinase): SIGNOR, TRRUST; PMID 16281084
- CHRM1 (cholinergic receptor muscarinic 1): ExTRI, TFactS; PMID 17624924
- MCM7 (minichromosome maintenance complex component 7): GEREDB; PMID 18988800
- CGA (glycoprotein hormones, alpha polypeptide): ExTRI, NTNU curated; PMID 11518798
- SMAD3 (SMAD family member 3): ExTRI, NTNU curated; PMID 20739403
- CLK3 (CDC like kinase 3): SIGNOR, TRRUST; PMID 16281084
- SEPTIN7 (septin 7): TRRUST; PMID 16281084
- CDH1 (cadherin 1): TRRUST; PMID 18794357
- ESR1 (estrogen receptor 1): ExTRI, GEREDB; PMID 15772083, 24119295
- PTGS2 (prostaglandin-endoperoxide synthase 2): ExTRI, TRRUST; PMID 16317058, 18386814
- XIAP (X-linked inhibitor of apoptosis): TRRUST; PMID 20589722
- F2RL3 (F2R like thrombin or trypsin receptor 3): GEREDB; PMID 17185378
- CCL5 (C-C motif chemokine ligand 5): ExTRI, NTNU curated; PMID 21920200

Targets with no sign in the literature, counted as activated by default (353):
- AATF: ExTRI; PMID 23146908
- ABCB1 (ATP binding cassette subfamily B member 1): ExTRI; PMID 18347152
- ABCC3: ExTRI; PMID 23368743
- ABCC4: ExTRI; PMID 16020662
- ABCE1: DoRothEA-A; PMID 17721441, 20610535
- ACACA: ExTRI; PMID 21525791
- ACHE: ExTRI; PMID 11238857
- ACOT11: ExTRI; PMID 10318839
- ACP3: DoRothEA-A; PMID 20610535
- ACTG2 (actin gamma 2, smooth muscle): GEREDB; PMID 12450213
